Receptor: RFO1
Organism: Arabidopsis thaliana

Ligands in cell-cell communication lists:
- ANN5 (Annexin D5): listed by PlantPhoneDB; from orthologs
- ARF2-A (ADP-ribosylation factor 2-A): listed by PlantPhoneDB; from orthologs
- ARFA1D: listed by PlantPhoneDB; from orthologs
- AT1G13230: listed by PlantPhoneDB; from orthologs
- AT1G23410: listed by PlantPhoneDB; from orthologs
- AT2G36170: listed by PlantPhoneDB; from orthologs
- ATGSTF13: listed by PlantPhoneDB; from orthologs
- DRT100 (DNA damage-repair/toleration protein DRT100): listed by PlantPhoneDB; from orthologs
- FLR1 (Leucine-rich repeat protein FLOR 1): listed by PlantPhoneDB; from orthologs
- GP ALPHA 1: listed by PlantPhoneDB; from orthologs
- GSTF10 (Glutathione S-transferase F10): listed by PlantPhoneDB; from orthologs
- GSTF11 (Glutathione S-transferase F11): listed by PlantPhoneDB; from orthologs
- GSTF12 (Glutathione S-transferase F12): listed by PlantPhoneDB; from orthologs
- GSTF14 (Glutathione S-transferase F14): listed by PlantPhoneDB; from orthologs
- GSTF2 (Glutathione S-transferase F2): listed by PlantPhoneDB; from orthologs
- GSTF3 (Glutathione S-transferase F3): listed by PlantPhoneDB; from orthologs
- GSTF4 (Glutathione S-transferase F4): listed by PlantPhoneDB; from orthologs
- GSTF5 (Glutathione S-transferase F5): listed by PlantPhoneDB; from orthologs
- GSTF6 (Glutathione S-transferase F6): listed by PlantPhoneDB; from orthologs
- GSTF7 (Glutathione S-transferase F7): listed by PlantPhoneDB; from orthologs
- GSTF8 (Glutathione S-transferase F8, chloroplastic): listed by PlantPhoneDB; from orthologs
- GSTF9 (Glutathione S-transferase F9): listed by PlantPhoneDB; from orthologs
- HSP81-2: listed by PlantPhoneDB; from orthologs
- HSP81-3: listed by PlantPhoneDB; from orthologs
- HSP90.1: listed by PlantPhoneDB; from orthologs
- Hsp81.4: listed by PlantPhoneDB; from orthologs
- NPC2 (Non-specific phospholipase C2): listed by PlantPhoneDB; from STRING
- PAP3 (Purple acid phosphatase 3): listed by PlantPhoneDB; from IntAct; from BIOGRID
- PGIP1 (Polygalacturonase inhibitor 1): listed by PlantPhoneDB; from orthologs
- PGIP2 (Polygalacturonase inhibitor 2): listed by PlantPhoneDB; from orthologs
- RLP16 (Putative receptor-like protein 16): listed by PlantPhoneDB; from orthologs
- RLP2 (Receptor-like protein 2): listed by PlantPhoneDB; from orthologs
- RLP29 (Receptor like protein 29): listed by PlantPhoneDB; from orthologs
- RLP3 (Receptor-like protein 3): listed by PlantPhoneDB; from orthologs
- RLP36 (Receptor-like protein 36): listed by PlantPhoneDB; from orthologs
- RLP43 (Receptor-like protein 43): listed by PlantPhoneDB; from orthologs
- SHD: listed by PlantPhoneDB; from orthologs
- TMM (Protein TOO MANY MOUTHS): listed by PlantPhoneDB; from orthologs
- UBQ1: listed by PlantPhoneDB; from orthologs
- UBQ10 (Polyubiquitin 10): listed by PlantPhoneDB; from orthologs
- UBQ11 (Polyubiquitin 11): listed by PlantPhoneDB; from orthologs
- UBQ14 (Polyubiquitin 14): listed by PlantPhoneDB; from orthologs
- UBQ3 (Polyubiquitin 3): listed by PlantPhoneDB; from orthologs
- UBQ5: listed by PlantPhoneDB; from orthologs
- UBQ6: listed by PlantPhoneDB; from orthologs
- UBQ9 (Polyubiquitin 9): listed by PlantPhoneDB; from orthologs